Organism: Homo sapiens

Regulation collected from pathway and interaction resources:
1. PLK1 (Serine/threonine-protein kinase PLK1) activates [this gene product] [HPRD, PhosphoSite, REACH, RLIMS-P, SIGNOR, Sparser, iPTMnet; PMID 20577264, 22852086, 23948487, 27330107, 28415805, 30862113]
2. TP53 (Cellular tumor antigen p53) activates [this gene product] [SPIKE, Wang; PMID 10974554, 12750368]
3. HIF1A (Hypoxia-inducible factor 1-alpha) regulates transcription of [this gene product] [HTRIdb; PMID 19828020]
4. Phosphorylation at Ser223 by PLK1 [PhosphoSite]
5. Phosphorylation at Ser242 by PLK1 [PhosphoSite]
6. Phosphorylation at Ser454 by PLK1 [HPRD, PhosphoSite]
7. Binding partners, no direction known: TP53 [KEGG]

Intercellular roles and location: intracellular

Target: GTSE1
Identifier: Q9NYZ3
Protein name: G2 and S phase-expressed protein 1